# Amot-Arhgap17-Pard3 complex
Organism: Rattus norvegicus
Source: CORUM 5.0

Subunits:
- Amot
- Arhgap17
- Pard3